Pathway: protein neddylation
Organism: Arabidopsis thaliana (Mouse-ear cress)

Class: Protein modification

Member: NEDD8-activating enzyme E1 regulatory subunit AXL, gene AXL1 (At2g32410), UniProt Q9ZV69
  Location: Nucleus
  Function: Regulatory subunit of the dimeric ECR1-AXL1 E1 enzyme. E1 activates RUB1/NEDD8 by first adenylating its C-terminal glycine residue with ATP, thereafter linking this residue to the side chain of the catalytic cysteine, yielding a RUB1-ECR1 thioester and free AMP. E1 finally transfers RUB1 to the catalytic cysteine of RCE1 (Probable). May function redundantly with AXR1 in the RUB conjugating pathway (PubMed:17655650). Does not seem to be functionally equivalent to AXR1 in vivo (PubMed:21311953).
  Evidence for the pathway: curator inference
Member: NEDD8-activating enzyme E1 regulatory subunit AXR1, gene AXR1 (At1g05180), UniProt P42744
  Location: Nucleus
  Function: Regulatory subunit of the dimeric ECR1-AXR1 E1 enzyme. E1 activates RUB1/NEDD8 by first adenylating its C-terminal glycine residue with ATP, thereafter linking this residue to the side chain of the catalytic cysteine, yielding a RUB1-ECR1 thioester and free AMP. E1 finally transfers RUB1 to the catalytic cysteine of RCE1. Plays an important role in auxin response (PubMed:8321287). Regulates the chromosomal localization of meiotic recombination by crossovers (COs) and subsequent synapsis, probably through the activation of a CRL4 complex (PubMed:25116939). Required for E3-mediated protein degradation in response to auxin, jasmonic acid and cold stress. Required for the COP1-COP10-CSN-mediated repression of photomorphogenesis in the dark (PubMed:12368504). May function redundantly with AXL1 in the RUB conjugating pathway (PubMed:17655650). Does not seem to be functionally equivalent to AXL1 in vivo (PubMed:21311953).
Member: NEDD8-activating enzyme E1 catalytic subunit, gene ECR1 (At5g19180), UniProt O65041, EC 6.2.1.64
  ATP + [NEDD8 protein] + [E1 NEDD8-activating enzyme]-L-cysteine = AMP + diphosphate + [E1 NEDD8-activating enzyme]-S-[NEDD8 protein]-yl-L-cysteine.
  Location: Nucleus
Member: NEDD8-conjugating enzyme Ubc12, gene RCE1 (At4g36800), UniProt Q9SDY5, EC 2.3.2.-
  Function: Accepts the ubiquitin-like protein NEDD8/RUB1 from the ECR1-AXR1 E1 complex and catalyzes its covalent attachment to other proteins.
Member: Probable NEDD8-conjugating enzyme Ubc12-like, gene RCE2 (At2g18600), UniProt Q9ZU75, EC 2.3.2.-
  Function: Accepts the ubiquitin-like protein NEDD8/RUB1 from the ECR1-AXR1 E1 complex and catalyzes its covalent attachment to other proteins.
